Metabolomic and transcriptomic profiling reveals distinct nutritional properties of cassavas with different flesh colors
Metabolomic and transcriptomic profiling reveals distinct nutritional properties of cassavas with different flesh colors. Liang Xiao, et al. Food Chem (Oxf). 2021 Jul 30;2:100016. PMC8991741, F4

Phenylpropanoid-flavonoid pathway in the three cassavas with different flesh colors. PAL: phenylalanine ammonia-lyase; TAL: tyrosine ammonia-lyase; 4CL: 4-coumarate CoA ligase; CHS: chalcone synthase; PGT: UDP-glucosyl transferase; HCDBR: NADP-dependent alkenal double bond reductase; CHI: chalcone isomerase; F3H: flavonoid 3′-hydroxylase; F3′5′H: flavonoid 3′,5′-hydroxylase; F6H: feruloyl-CoA 6-hydroxylase; FLS: flavonol synthase; DFR: dihydroflavonol 4-reductase; FR: flavanone 4-reductase; ANS: anthocyanidin synthase; LAR: leucocyanidin reductase; ANR: anthocyanin reductase; TOGT1: scopoletin glucosyltransferase. The differentially expressed transcripts are shown in red. Non-significant DEGs are shown in black. The solid line indicates the metabolic reactions in only one step. The dotted line presents more than one step of the metabolic reaction. The rectangle with black and white near the DEGs ID represents the up-regulated or down-regulated in Y or F compared with the W, respectively. The rectangle with black indicates relatively high FPKM values compared to rectangle with white. The left rectangle presents W, which is represented as control. The right rectangle presents Y or F. (For interpretation of the references to colour in this figure legend, the reader is referred to the web version of this article.)
